GATA3: innate immunity interactions
Curated in InnateDB. Organism: Homo sapiens.

- ELAVL1 physically associates with GATA3 3'UTR (physical association). pull down, T cell, T-lymphocyte cell line, PMID 21613615
- GATA3 directly interacts with CD8B promoter (physical association; CD8B DNA). electrophoretic mobility supershift assay, T cell, T-lymphocyte cell line, PMID 11937547
- GATA3 physically associates with CCR3 gene (physical association). chromatin immunoprecipitation assay, T cell, T-lymphocyte cell line, PMID 23636060
- GATA3 physically associates with IL13 promoter (physical association; IL13 DNA). chromatin immunoprecipitation assay, CD4-positive, alpha-beta T cell, umbilical cord, PMID 21989417
- GATA3 physically associates with IL13 promoter (physical association; IL13 DNA). chromatin immunoprecipitation assay, T-helper 2 cell, peripheral blood mononuclear cell, PMID 21849680
- GATA3 physically associates with IL13 promoter (physical association; IL13 DNA). chromatin immunoprecipitation assay, lymphocyte, T-lymphocyte cell line, PMID 19080345
- GATA3 physically associates with IL13 promoter (physical association; IL13 DNA). chromatin immunoprecipitation assay, lymphocyte, T-lymphocyte cell line, PMID 22226971
- GATA3 physically associates with IL13 promoter (physical association; IL13 DNA). chromatin immunoprecipitation assay, lymphocyte, T-lymphocyte cell line, PMID 23796028
- GATA3 physically associates with IL4 promoter (physical association; IL4 DNA). chromatin immunoprecipitation assay, CD4-positive, alpha-beta T cell, umbilical cord, PMID 21989417
- GATA3 physically associates with IL4 promoter (physical association; IL4 DNA). chromatin immunoprecipitation assay, T-helper 2 cell, peripheral blood mononuclear cell, PMID 21849680
- GATA3 physically associates with IL4 promoter (physical association; IL4 DNA). chromatin immunoprecipitation assay, lymphocyte, T-lymphocyte cell line, PMID 22226971
- GATA3 physically associates with IL5 promoter (physical association; IL5 DNA). chromatin immunoprecipitation assay, T-helper 2 cell, peripheral blood mononuclear cell, PMID 21849680
- GATA3 physically associates with LMO1 (RBTN1) (physical association). pull down, PMID 9020185
- GATA3 physically associates with LMO2 (RBTN2) (physical association). pull down, PMID 9020185
- GATA3 physically associates with PTGDR2 promoter (physical association). electrophoretic mobility shift assay, PMID 17910949
- GATA3 physically associates with PTGDR2 promoter (physical association). electrophoretic mobility supershift assay, PMID 17910949
- GATA3 physically associates with the BATF gene (physical association; BATF DNA). chromatin immunoprecipitation assay, T-helper 1 cell, peripheral blood, PMID 23232398
- GATA3 physically associates with the BATF gene (physical association; BATF DNA). chromatin immunoprecipitation assay, T-helper 2 cell, peripheral blood, PMID 23232398
- GATA3 physically associates with the BCL6 gene (physical association; BCL6 DNA). chromatin immunoprecipitation assay, T-helper 1 cell, peripheral blood, PMID 23232398
- GATA3 physically associates with the BCL6 gene (physical association; BCL6 DNA). chromatin immunoprecipitation assay, T-helper 2 cell, peripheral blood, PMID 23232398
- GATA3 physically associates with the CCR1 gene (physical association). chromatin immunoprecipitation assay, T-helper 1 cell, peripheral blood, PMID 23232398
- GATA3 physically associates with the CCR1 gene (physical association). chromatin immunoprecipitation assay, T-helper 2 cell, peripheral blood, PMID 23232398
- GATA3 physically associates with the CCR2 gene (physical association). chromatin immunoprecipitation assay, T-helper 1 cell, peripheral blood, PMID 23232398
- GATA3 physically associates with the CCR2 gene (physical association). chromatin immunoprecipitation assay, T-helper 2 cell, peripheral blood, PMID 23232398
- GATA3 physically associates with the CCR3 gene (physical association). chromatin immunoprecipitation assay, T-helper 1 cell, peripheral blood, PMID 23232398
- GATA3 physically associates with the CCR3 gene (physical association). chromatin immunoprecipitation assay, T-helper 2 cell, peripheral blood, PMID 23232398
- GATA3 physically associates with the CCR5 gene (physical association). chromatin immunoprecipitation assay, T-helper 1 cell, peripheral blood, PMID 23232398
- GATA3 physically associates with the CCR5 gene (physical association). chromatin immunoprecipitation assay, T-helper 2 cell, peripheral blood, PMID 23232398
- GATA3 physically associates with the CCR9 gene (physical association; CCR9 DNA). chromatin immunoprecipitation assay, T-helper 1 cell, peripheral blood, PMID 23232398
- GATA3 physically associates with the CCR9 gene (physical association; CCR9 DNA). chromatin immunoprecipitation assay, T-helper 2 cell, peripheral blood, PMID 23232398
- GATA3 physically associates with the CCRL2 gene (physical association; CCRL2 DNA). chromatin immunoprecipitation assay, T-helper 1 cell, peripheral blood, PMID 23232398
- GATA3 physically associates with the CCRL2 gene (physical association; CCRL2 DNA). chromatin immunoprecipitation assay, T-helper 2 cell, peripheral blood, PMID 23232398
- GATA3 physically associates with the CXCR3 gene (physical association; CXCR3 DNA). chromatin immunoprecipitation assay, T-helper 1 cell, peripheral blood, PMID 23232398
- GATA3 physically associates with the CXCR3 gene (physical association; CXCR3 DNA). chromatin immunoprecipitation assay, T-helper 2 cell, peripheral blood, PMID 23232398
- GATA3 physically associates with the CXCR6 gene (physical association; CXCR6 DNA). chromatin immunoprecipitation assay, T-helper 1 cell, peripheral blood, PMID 23232398
- GATA3 physically associates with the CXCR6 gene (physical association; CXCR6 DNA). chromatin immunoprecipitation assay, T-helper 2 cell, peripheral blood, PMID 23232398
- GATA3 physically associates with the ETS1 gene (physical association; ETS1 DNA). chromatin immunoprecipitation assay, T-helper 1 cell, peripheral blood, PMID 23232398
- GATA3 physically associates with the ETS1 gene (physical association; ETS1 DNA). chromatin immunoprecipitation assay, T-helper 2 cell, peripheral blood, PMID 23232398
- GATA3 physically associates with the GFI1 gene (physical association; GFI1 DNA). chromatin immunoprecipitation assay, T-helper 1 cell, peripheral blood, PMID 23232398
- GATA3 physically associates with the GFI1 gene (physical association; GFI1 DNA). chromatin immunoprecipitation assay, T-helper 2 cell, peripheral blood, PMID 23232398
- GATA3 physically associates with the HOPX gene (physical association; HOPX DNA). chromatin immunoprecipitation assay, T-helper 1 cell, peripheral blood, PMID 23232398
- GATA3 physically associates with the HOPX gene (physical association; HOPX DNA). chromatin immunoprecipitation assay, T-helper 2 cell, peripheral blood, PMID 23232398
- GATA3 physically associates with the IFNG locus (physical association; IFNG DNA). chromatin immunoprecipitation assay, T-helper 1 cell, peripheral blood, PMID 23232398
- GATA3 physically associates with the IFNG locus (physical association; IFNG DNA). chromatin immunoprecipitation assay, T-helper 2 cell, peripheral blood, PMID 23232398
- GATA3 physically associates with the IKZF1 gene (physical association; IKZF1 DNA). chromatin immunoprecipitation assay, T-helper 1 cell, peripheral blood, PMID 23232398
- GATA3 physically associates with the IKZF1 gene (physical association; IKZF1 DNA). chromatin immunoprecipitation assay, T-helper 2 cell, peripheral blood, PMID 23232398
- GATA3 physically associates with the IL13 locus (physical association; IL13 DNA). chromatin immunoprecipitation assay, T-helper 1 cell, peripheral blood, PMID 23232398
- GATA3 physically associates with the IL13 locus (physical association; IL13 DNA). chromatin immunoprecipitation assay, T-helper 2 cell, peripheral blood, PMID 23232398
- GATA3 physically associates with the IL18R1 gene (physical association). chromatin immunoprecipitation assay, T-helper 1 cell, peripheral blood, PMID 23232398
- GATA3 physically associates with the IL18R1 gene (physical association). chromatin immunoprecipitation assay, T-helper 2 cell, peripheral blood, PMID 23232398
- GATA3 physically associates with the IL18RAP gene (physical association). chromatin immunoprecipitation assay, T-helper 1 cell, peripheral blood, PMID 23232398
- GATA3 physically associates with the IL18RAP gene (physical association). chromatin immunoprecipitation assay, T-helper 2 cell, peripheral blood, PMID 23232398
- GATA3 physically associates with the IL1R1 gene (physical association; IL1R1 DNA). chromatin immunoprecipitation assay, T-helper 1 cell, peripheral blood, PMID 23232398
- GATA3 physically associates with the IL1R1 gene (physical association; IL1R1 DNA). chromatin immunoprecipitation assay, T-helper 2 cell, peripheral blood, PMID 23232398
- GATA3 physically associates with the IL1RL1 gene (physical association; IL1RL1 DNA). chromatin immunoprecipitation assay, T-helper 1 cell, peripheral blood, PMID 23232398
- GATA3 physically associates with the IL1RL1 gene (physical association; IL1RL1 DNA). chromatin immunoprecipitation assay, T-helper 2 cell, peripheral blood, PMID 23232398
- GATA3 physically associates with the IL1RL2 gene (physical association). chromatin immunoprecipitation assay, T-helper 1 cell, peripheral blood, PMID 23232398
- GATA3 physically associates with the IL1RL2 gene (physical association). chromatin immunoprecipitation assay, T-helper 2 cell, peripheral blood, PMID 23232398
- GATA3 physically associates with the IL2RA gene (physical association; IL2RA DNA). chromatin immunoprecipitation assay, T-helper 1 cell, peripheral blood, PMID 23232398
- GATA3 physically associates with the IL2RA gene (physical association; IL2RA DNA). chromatin immunoprecipitation assay, T-helper 2 cell, peripheral blood, PMID 23232398
- GATA3 physically associates with the IL4R gene (physical association; IL4R DNA). chromatin immunoprecipitation assay, T-helper 1 cell, peripheral blood, PMID 23232398
- GATA3 physically associates with the IL4R gene (physical association; IL4R DNA). chromatin immunoprecipitation assay, T-helper 2 cell, peripheral blood, PMID 23232398
- GATA3 physically associates with the IRF1 gene (physical association). chromatin immunoprecipitation assay, T-helper 1 cell, peripheral blood, PMID 23232398
- GATA3 physically associates with the IRF1 gene (physical association). chromatin immunoprecipitation assay, T-helper 2 cell, peripheral blood, PMID 23232398
- GATA3 physically associates with the MAF gene (physical association; MAF DNA). chromatin immunoprecipitation assay, T-helper 1 cell, peripheral blood, PMID 23232398
- GATA3 physically associates with the MAF gene (physical association; MAF DNA). chromatin immunoprecipitation assay, T-helper 2 cell, peripheral blood, PMID 23232398
- GATA3 physically associates with the NFATC2 gene (physical association). chromatin immunoprecipitation assay, T-helper 1 cell, peripheral blood, PMID 23232398
- GATA3 physically associates with the NFATC2 gene (physical association). chromatin immunoprecipitation assay, T-helper 2 cell, peripheral blood, PMID 23232398
- GATA3 physically associates with the PRDM1 gene (physical association; PRDM1 DNA). chromatin immunoprecipitation assay, T-helper 1 cell, peripheral blood, PMID 23232398
- GATA3 physically associates with the PRDM1 gene (physical association; PRDM1 DNA). chromatin immunoprecipitation assay, T-helper 2 cell, peripheral blood, PMID 23232398
- GATA3 physically associates with the RBPJ gene (physical association; RBPJ DNA). chromatin immunoprecipitation assay, T-helper 1 cell, peripheral blood, PMID 23232398
- GATA3 physically associates with the RBPJ gene (physical association; RBPJ DNA). chromatin immunoprecipitation assay, T-helper 2 cell, peripheral blood, PMID 23232398
- GATA3 physically associates with the RUNX1 gene (physical association; RUNX1 DNA). chromatin immunoprecipitation assay, T-helper 1 cell, peripheral blood, PMID 23232398
- GATA3 physically associates with the RUNX1 gene (physical association; RUNX1 DNA). chromatin immunoprecipitation assay, T-helper 2 cell, peripheral blood, PMID 23232398
- GATA3 physically associates with the RUNX3 gene (physical association; RUNX1 DNA). chromatin immunoprecipitation assay, T-helper 1 cell, peripheral blood, PMID 23232398
- GATA3 physically associates with the RUNX3 gene (physical association; RUNX1 DNA). chromatin immunoprecipitation assay, T-helper 2 cell, peripheral blood, PMID 23232398
- GATA3 physically associates with the STAT1 gene (physical association). chromatin immunoprecipitation assay, T-helper 1 cell, peripheral blood, PMID 23232398
- GATA3 physically associates with the STAT1 gene (physical association). chromatin immunoprecipitation assay, T-helper 2 cell, peripheral blood, PMID 23232398
- GATA3 physically associates with the STAT4 gene (physical association; STAT4 DNA). chromatin immunoprecipitation assay, T-helper 1 cell, peripheral blood, PMID 23232398
- GATA3 physically associates with the STAT4 gene (physical association; STAT4 DNA). chromatin immunoprecipitation assay, T-helper 2 cell, peripheral blood, PMID 23232398
- GATA3 physically associates with the STAT5 gene (physical association). chromatin immunoprecipitation assay, T-helper 1 cell, peripheral blood, PMID 23232398
- GATA3 physically associates with the STAT5 gene (physical association). chromatin immunoprecipitation assay, T-helper 2 cell, peripheral blood, PMID 23232398
- GATA3 physically associates with the XCR1 gene (physical association; XCR1 DNA). chromatin immunoprecipitation assay, T-helper 1 cell, peripheral blood, PMID 23232398
- GATA3 physically associates with the XCR1 gene (physical association; XCR1 DNA). chromatin immunoprecipitation assay, T-helper 2 cell, peripheral blood, PMID 23232398
- KPNA2 physically associates with GATA3 (physical association). anti bait coimmunoprecipitation, lymphocyte, T-lymphocyte cell line, PMID 19080345
- NFATC2 physically associates with GATA3 (physical association). anti bait coimmunoprecipitation, lymphocyte, T-lymphocyte cell line, PMID 22226971